# ABHD16A (Phosphatidylserine lipase ABHD16A, O95870), Homo sapiens

Lipid metabolism enzyme curated in SwissLipids (SLP:000001120). Curated reactions: 10.

1. H2O + 1-monomyristoylglycerol => glycerol + tetradecanoate + H+ (RHEA:44313)
2. H2O + 2-hexadecanoyl-sn-glycerol => glycerol + hexadecanoate + H+ (RHEA:39964)
3. 1-(9Z)-octadecenoylglycerol + H2O => H+ + glycerol + (9Z)-octadecenoate (RHEA:38488)
4. H2O + 2-(9Z)-octadecenoylglycerol => (9Z)-octadecenoate + H+ + glycerol (RHEA:38492)
5. H2O + 2-(9Z,12Z-octadecadienoyl)-sn-glycerol => (9Z,12Z)-octadecadienoate + H+ + glycerol (RHEA:44733)
6. 1-arachidonoylglycerol + H2O => (5Z,8Z,11Z,14Z)-eicosatetraenoate + glycerol + H+ (RHEA:44729)
7. H2O + 2-(5Z,8Z,11Z,14Z)-eicosatetraenoylglycerol => (5Z,8Z,11Z,14Z)-eicosatetraenoate + glycerol + H+ (RHEA:26133)
8. H2O + 1-glyceryl-prostaglandin D2 => H+ + Prostaglandin D2 + glycerol (RHEA:45413)
9. 2-glyceryl-15-deoxy-Delta(12,14)-prostaglandin J2 + H2O => H+ + glycerol + 15-deoxy-Delta(12,14)-prostaglandin J2 (RHEA:45417)
10. 1 1-monolinolein + 1 H2O => 1 H+ + 1 glycerol + 1 (9Z,12Z)-octadecadienoate (RHEA:48429)